superpathway of indole-3-acetate conjugate biosynthesis

Organism: Arabidopsis thaliana
Source: AraCyc 15.0

Identifier: PWY-1782
Synonyms: superpathway of IAA conjugation; superpathway of indole-3-acetic acid conjugate biosynthesis; superpathway of IAA conjugate biosynthesis
Pathway class: Indole-3-acetate Inactivation
Sub-pathways: indole-3-acetyl-amide conjugate biosynthesis
Linked pathways: indole-3-acetate -> indole-3-acetate biosynthesis II
Evidence: experimental
References: PMID 9733548

Summary:
There are at least two types of IAA conjugates: ester and amide conjugates. The ester conjugates are formed with sugars or polyols through an oxygen bridge, whereas the amide conjugates are formed with amino acids or polypeptides through an amide bond.

The content of conjugates varies among different plants. Arabidopsis leaves contain predominantly amide conjugates while maize has been shown to possess various ester conjugates. IAA-polypeptides are proposed to constitute the bulk fraction of amide conjugates in Arabidopsis. A 35kDa protein covalently linked with IAA was detected using the bean IAP1 protein probe [PMID 11830675]. In addition to the amide conjugates IAA-glucose has been detected in Arabidopsis leaves. It is thought IAA-glucose is an intermediate in IAA metabolism. Unlike what is known in maize, the next coupling reaction has not been identified for IAA-glucose.

Although considerable studies (esp. radio tracer experiments) have been carried out in the area of IAA amide conjugate biosynthesis in Arabidopsis, enzymes and enzymatic reactions are poorly characterized.

Reactions in order:
1. UDP-α-D-glucose + indole-3-acetate => indole-3-acetyl-β-1-D-glucose + UDP (EC 2.4.1.121; 2.4.1.121-RXN)
   enzyme: indole-3-acetic acid glucosyltransferase, encoded by UGT84B1 (AT2G23260.1); Km indole-3-acetate 240 µM, UDP-D-glucose 250 µM; evidence: experimental, PMID 11042207. Note: The enzyme can also use indole butyric acid or cinnamic acid as a substrate. The kms with these alternative substrates are comparable to that of IAA, but in competition assay IAA is the preferred substrate. The enzyme has the highest activity towards IAA.   Mg, Ca, or Mn stimulates the enzyme activity. Inhibitors of the maize homologous enzyme, such as zeatin and phospholipids, have no effect on the Arabidopsis enzyme.   The optimum pH of the enzyme is between 6 and 7.5.
   enzyme: indole-3-acetic acid glucosyltransferase, encoded by AT2G31750 (AT2G31750.1); evidence: experimental, PMID 23613909
   enzyme: indole-3-acetate β-glucosyltransferase, encoded by UGT75B1 (AT1G05560.1), AT4G15550.1, UGT75B2 (AT1G05530.1); evidence: computational
   enzyme: indole-3-acetic acid glucosyltransferase, encoded by AT2G31750.2, AT1G05560.2; evidence: computational
[indole-3-acetyl-amide conjugate biosynthesis]
2. indole-3-acetate + L-phenylalanine + ATP => H+ + indole-3-acetyl-phenylalanine + AMP + diphosphate (EC 6.3; RXN-9084)
   enzyme: AT2G14960.1, encoded by AT2G14960.1; evidence: computational
   enzyme: indole-3-acetyl-phenylalanine synthetase, encoded by AT5G54510.1; evidence: experimental, PMID 15659623. Note: IAA-Phe has not been detected directly in Arabidopsis thaliana, but 6-hydroxy-indole-3-acetyl-phenylalanine has been experimentally detected and IAA-Phe is a predicted intermediate [PMID 17548096].
   enzyme: AT2G47750.1, encoded by AT2G47750.1; evidence: computational
   enzyme: indole-3-acetyl-phenylalanine synthetase, encoded by AT4G27260.1, AT2G23170.1, AT1G59500.1, AT4G37390.1, AT1G28130.1; evidence: experimental, PMID 15659623
   enzyme: indole-3-acetyl-phenylalanine synthetase, encoded by AT5G13380.1, AT5G13370.1, AT5G13350.1, AT5G13360.3; evidence: computational
3. indole-3-acetate + L-valine + ATP => H+ + indole-3-acetyl-valine + AMP + diphosphate (EC 6.3; RXN-9083)
   enzyme: indole-3-acetyl-valine synthetase, encoded by AT4G27260.1, AT2G23170.1; evidence: experimental, PMID 15659623
   enzyme: indole-3-acetic acid amido synthetase, encoded by AT1G59500.1, AT4G37390.1; evidence: computational
   enzyme: indole-3-acetyl-valine synthetase, encoded by AT5G54510.1; evidence: experimental, PMID 15659623. Note: Although IAA-Val has not be found in Arabidopsis to date, the presence of downstream metabolic products argues for its existence, possibly as a short-lived intermediate [PMID 17548096].
   enzyme: AT2G14960.1, encoded by AT2G14960.1; evidence: computational
4. indole-3-acetate + L-glutamine + ATP => H+ + indole-3-acetyl-glutamine + AMP + diphosphate (EC 6.3; RXN-2948)
   enzyme: indole-3-acetyl-glutamine synthetase, encoded by AT1G59500.1, AT1G28130.1, AT4G27260.1; evidence: experimental, PMID 15659623
   enzyme: indole-3-acetyl-glutamine synthetase, encoded by AT5G13380.1, AT5G13360.3, AT5G13370.1, AT5G13350.1; evidence: computational
   enzyme: indole-3-acetyl-glutamine synthetase, encoded by AT5G54510.1; evidence: experimental, PMID 15659623. Note: This enzyme has greater activity with glutamine at ph 8.8 than at pH 7.5 [PMID 15659623]. IAA-Gln can be detected in Arabidopsis plants when they are fed exogenous IAA.
   enzyme: AT2G47750.1, encoded by AT2G47750.1; evidence: computational
   enzyme: indole-3-acetyl-glutamine synthase, encoded by AT4G37390.1; evidence: experimental, PMID 15659623
   follows step 2
5. indole-3-acetate + L-glutamate + ATP => H+ + indole-3-acetyl-glutamate + AMP + diphosphate (EC 6.3; RXN-2947)
   enzyme: indole-3-acetyl-glutamate synthetase, encoded by AT4G37390.1, AT1G28130.1, AT1G59500.1, AT4G27260.1, AT2G23170.1; evidence: experimental, PMID 15659623
   enzyme: AT2G47750.1, encoded by AT2G47750.1; evidence: computational
   enzyme: indole-3-acetyl-glutamate synthetase, encoded by AT5G13350.1, AT5G13370.1, AT5G13360.3, AT5G13380.1; evidence: computational
   enzyme: indole-3-acetyl-glutamate synthetase, encoded by AT5G54510.1; evidence: experimental, PMID 15659623. Note: IAA-Glu can be detected in Arabidopsis thaliana plants [PMID 11743128]. This enzyme has greater activity with glutamine at ph 8.8 than at pH 7.5 [PMID 15659623].
   enzyme: AT2G14960.1, encoded by AT2G14960.1; evidence: computational
   follows step 2, 3
6. indole-3-acetate + L-aspartate + ATP => H+ + indole-3-acetyl-L-aspartate + AMP + diphosphate (EC 6.3; RXN-2946)
   enzyme: indole-3-acetyl-aspartate synthetase, encoded by AT2G23170.1, AT4G27260.1, AT1G28130.1; evidence: experimental, PMID 15659623
   enzyme: indole-3-acetyl-asparate synthetase, encoded by AT4G37390.1; evidence: experimental, PMID 15659623
   enzyme: indole-3-acetyl-aspatate synthetase, encoded by AT1G59500.1; evidence: experimental, PMID 15659623
   enzyme: indole-3-acetyl-aspartate synthetase, encoded by AT5G13370.1, AT5G13380.1, AT5G13350.1, AT5G13360.3; evidence: computational
   enzyme: AT2G47750.1, encoded by AT2G47750.1; evidence: computational
   enzyme: AT2G14960.1, encoded by AT2G14960.1; evidence: computational
   enzyme: indole-3-acetyl-aspartate synthetase, encoded by AT5G54510.1; evidence: experimental, PMID 15659623. Note: This enzyme does not appear to be active in IAA-Asp formation below pH 7.5 and it has a pH optimum of 9. At this pH the formation of IAA-Asp is 244 nmol/min/mg [PMID 15659623].  IAA-Asp has been detected in Arabidopsis thaliana [PMID 11743128].
   follows step 2, 3, 4
7. indole-3-acetate + L-alanine + ATP => H+ + indole-3-acetyl-alanine + AMP + diphosphate (EC 6.3; RXN-2944)
   enzyme: indole-3-acetyl-alanine synthetase, encoded by AT5G13350.1, AT5G13370.1, AT5G13380.1, AT5G13360.3; evidence: computational
   enzyme: indole-3-acetyl-alanine synthetase, encoded by AT1G28130.1, AT4G27260.1; evidence: experimental, PMID 15659623
   enzyme: indole-3-acetyl-alanine sythetase, encoded by AT5G54510.1; evidence: experimental, PMID 15659623. Note: IAA-Ala has been detected in Arabidopsis thaliana [PMID 11743128].
   enzyme: AT2G47750.1, encoded by AT2G47750.1; evidence: computational
   follows step 2, 3, 4, 5
8. indole-3-acetate + L-leucine + ATP => H+ + indole-3-acetyl-leucine + diphosphate + AMP (EC 6.3; RXN-2945)
   enzyme: indole-3-acetyl-leucine synthetase, encoded by AT4G37390.1, AT4G27260.1; evidence: experimental, PMID 15659623
   follows step 2, 3, 4, 5, 6

Genes (17): UGT84B1, UGT74D1, UGT75B1, IAGLU, UGT75B2, GH3.1, DFL1, GH3.9, WES1, GH3.3, GH3.4, AT5G13380, AT5G13370, AT5G13350, AT5G13360, BRU6, GH3.17
